Organism: Granulibacter bethesdensis CGDNIH1
Source: RegPrecise 3
Regulator type: RNA regulatory element
Size: 1 genes in 1 operons
Method: comparative genomics reconstruction; positions are relative to the first gene's start codon

Regulated operons:
- thiC. Element: CAGCATCCGAGGGGG... at -197 (score 51.3). Genes: thiC (GbCGDNIH1_0108): Thiamin biosynthesis protein ThiC.

Regulon: TPP regulon
Biological process: Thiamine biosynthesis
Effector: Thiamine pyrophosphate
Regulator family: RF00059
Regulog: TPP - Rhodospirillales
